Reaction: S-adenosyl-L-homocysteine + H(+) + beta-colubrine = S-adenosyl-L-methionine + 10-hydroxystrychnine
Mass and charge balanced.

The same reaction in each source database:
- Rhea: 10-hydroxystrychnine + S-adenosyl-L-methionine = beta-colubrine + S-adenosyl-L-homocysteine + H(+)

Names: hydroxystrychnine O-methyltransferase
EC numbers: 2.1.1.397 (hydroxystrychnine O-methyltransferase)
Source identifiers: Rhea 80935
MetaNetX MNXR203255
